Equation: an anthocyanidin 3-O-beta-D-glucoside + UDP-alpha-D-glucose = an anthocyanidin 3-O-sophoroside + UDP + 2 H(+)
Left side:
- an anthocyanidin 3-O-beta-D-glucoside [anthocyanidin 3-O-β-D-glucoside]: CHEBI:16307; formula C21H19O10R2, charge 1; SMILES *c1cc(-c2[o+]c3cc(O)cc(O)c3cc2O[C@@H]2O[C@H](CO)[C@@H](O)[C@H](O)[C@H]2O)cc([1*])c1O
- UDP-alpha-D-glucose [UDP-α-D-glucose(2−)]: CHEBI:58885; formula C15H22N2O17P2, charge -2; SMILES O=c1ccn([C@@H]2O[C@H](COP(=O)([O-])OP(=O)([O-])O[C@H]3O[C@H](CO)[C@@H](O)[C@H](O)[C@H]3O)[C@@H](O)[C@H]2O)c(=O)[nH]1
Right side:
- an anthocyanidin 3-O-sophoroside [anthocyanidin 3-O-sophoroside betaine]: CHEBI:77946; formula C27H28O15R2, charge 0; SMILES *c1cc(-c2[o+]c3cc(O)cc([O-])c3cc2O[C@@H]2O[C@H](CO)[C@@H](O)[C@H](O)[C@H]2O[C@@H]2O[C@H](CO)[C@@H](O)[C@H](O)[C@H]2O)cc(*)c1O
- UDP [UDP(3−)]: CHEBI:58223; formula C9H11N2O12P2, charge -3; SMILES O=c1ccn([C@@H]2O[C@H](COP(=O)([O-])OP(=O)([O-])[O-])[C@@H](O)[C@H]2O)c(=O)[nH]1
- 2 x H(+) [hydron]: CHEBI:15378; formula H, charge 1; SMILES [H+]
Reaction SMILES (left to right): *C1=C(O)C([1*])=CC(C2=[O+]/C3=CC(O)=CC(O)=C3/C=C\2O[C@@H]2O[C@H](CO)[C@@H](O)[C@H](O)[C@H]2O)=C1.O=C1C=CN([C@@H]2O[C@H](COP(=O)([O-])OP(=O)([O-])O[C@H]3O[C@H](CO)[C@@H](O)[C@H](O)[C@H]3O)[C@@H](O)[C@H]2O)C(=O)N1>>*C1=CC(C2=[O+]/C3=CC(O)=CC([O-])=C3/C=C\2O[C@@H]2O[C@H](CO)[C@@H](O)[C@H](O)[C@H]2O[C@@H]2O[C@H](CO)[C@@H](O)[C@H](O)[C@H]2O)=CC(*)=C1O.O=C1C=CN([C@@H]2O[C@H](COP(=O)([O-])OP(=O)([O-])[O-])[C@@H](O)[C@H]2O)C(=O)N1.[H+].[H+]
Status: approved, chemically balanced.

Enzymes curated in Swiss-Prot (2 proteins, 2 organisms):
- Ipomoea nil (Japanese morning glory) (Pharbitis nil): 3GGT (Q53UH4; experimental; PMID:15842621)
- Ipomoea purpurea (Common morning glory) (Pharbitis purpurea): 3GGT (Q53UH5)

Literature: PMID:15842621

Enzyme classification: EC 2.4.1.297, anthocyanidin 3-O-glucoside 2''-O-glucosyltransferase
Gene Ontology function: GO:0102455 anthocyanidin 3-O-glucoside 2''-O-glucosyltransferase activity
Cross-references: MetaCyc RXN-13964; KEGG R10263
Rhea entry RHEA:35419.
